Reaction pathway of TNT and its metabolites forming adducts with hemoglobin
Toxic Effects of the Most Common Components of Energetic Co-Crystals. Xinying Peng, et al. Molecules. 2025 Aug;30(15). PMC12348795, F4

The reaction pathway of TNT and its metabolites forming adducts with hemoglobin. P450R: Cytochrome P450 reductase; Hb: Hemoglobin; HbO2: Oxyhemoglobin; MetHb: Methemoglobin
